MNXR117393: unsaturated rhamnogalacturonyl hydrolase

Reaction: L-rhamnopyranose (MNXM1364300) + 4-deoxy-L-threo-hex-4-enopyranuronate (MNXM729034) = 2-O-(4-deoxy-beta-L-threo-hex-4-enopyranuronosyl)-alpha-L-rhamnose (MNXM3469) + H2O (WATER)
Mass and charge balanced.
EC numbers: 3.2.1.172 (unsaturated rhamnogalacturonyl hydrolase)

The same reaction in each source database:
- MetaCyc RXN-12174: 2-O-(4-deoxy-beta-L-threo-hex-4-enopyranuronosyl)-alpha-L-rhamnopyranose + H2O => 4-deoxy-L-threo-hex-4-enopyranuronate + L-rhamnopyranose
- ModelSEED rxn41073: H2O + 2-O-(4-deoxy-beta-L-threo-hex-4-enopyranuronosyl)-alpha-L-rhamnopyranose = L-Rhamnose + 5-Dehydro-4-deoxy-D-glucuronate
